IGFBPs’ involvement in fibrotic mechanisms in fibroblasts and mesenchymal cells
Pathologic Signaling and Disease Implications of Insulin-like Growth Factor Binding Proteins in Cancer, Cardiovascular Disease, and Fibrosis. Zachary R. Sechrist, et al. Int J Mol Sci. 2025 Nov;26(21). PMC12607669, F3

IGFBPs’ involvement in fibrotic mechanisms in fibroblasts and mesenchymal cells. (A) Extracellular matrix regulation—IGFBP-3 and IGFBP-7 activate TGF-β receptors and downstream SMAD signaling, causing an increase in expression of Collagen, CTGF, and Tenascin C, enabling ECM deposition in fibrosis. TGF-β-induced myofibroblasts are involved in a self-amplifying loop of activating IGFBP-7 secretion and TGF-β receptors. IGFBP-5 promotes myofibroblast differentiation and fibrosis. It increases pro-fibrotic genes and ECM deposition. IGFBP-5’s ability to self-amplify its own expression adds to the fibrotic tissue microenvironment. IGFBP-4, however, blocks TGF-β-induced ECM production and deposition. It also reduces CTGF and CXCR4 levels. (B) Metabolism—IGF signaling via IGFBPs binding to IGFRs leads to downstream PI3K/AKT/mTOR, MEK/ERK, and JNK signaling. IGFBP-5 enables the MEK/ERK and JNK signaling that induces ROS production. This is also mediated by NADPH oxidase. (C) Immunomodulation and senescence—IGFBP-2 induces M2 polarization of macrophages, which contributes to a pro-inflammatory environment. Inflammatory cytokines from M2 macrophages stimulate myofibroblasts, which then create a pro-fibrotic condition. IGFBP-2 also inhibits SASP, including pro-inflammatory cytokines, chemokines, growth factors, proteases, and ECM components. IGFBP-6 induces myofibroblast differentiation by activating the sonic hedgehog pathway that, in turn, induces TLR4 signaling, whose downstream effects include the NF-kB pathway and activating inflammatory genes. Note: dashed lines represent signaling interactions. Arrows mean positive regulation and blunt arrows mean inhibition. ECM = extracellular matrix; CTGF = connective tissue growth factor; SASP = senescence-associated secretory phenotype; SMAD2/3 = Mothers Against Decapentaplegic Homolog 2/3; TLR4 = Toll-like receptor 4; IL = interleukins; TGF-β = Transforming Growth Factor 1; JNK = c-Jun NH-2 terminal kinase; MEKK = mitogen-activated protein kinase (MEK) kinase; ROS = reactive oxygen species

Possible Homo sapiens genes, matched automatically to the figure's text: CXCR4, SMAD3, SMAD2, IGFBP2, IGFBP5, SMAD4, IL6, GLI2, TLR4, SMO, SHH, PTCH1
